A KEGG module

Reaction steps:
Step 1: L-Tyrosine => (2S)-3-(4-Hydroxyphenyl)-2-isocyanopropanoate. L-Tyrosine + D-Ribulose 5-phosphate <=> (2S)-3-(4-Hydroxyphenyl)-2-isocyanopropanoate + Hydroxyacetone + Formaldehyde + Orthophosphate + H2O (R12150, EC 4.1.99.24); catalysed by L-tyrosine isonitrile synthase (pvcA, K22952).
Step 2: (2S)-3-(4-Hydroxyphenyl)-2-isocyanopropanoate => (2E)-3-(4-Hydroxyphenyl)-2-isocyanoprop-2-enoate. (2S)-3-(4-Hydroxyphenyl)-2-isocyanopropanoate + 2-Oxoglutarate + Oxygen <=> (2E)-3-(4-Hydroxyphenyl)-2-isocyanoprop-2-enoate + Succinate + CO2 + H2O (R12081, EC 1.14.20.9); catalysed by L-tyrosine isonitrile desaturase/decarboxylase (pvcB, K22874).
Step 3: (2E)-3-(4-Hydroxyphenyl)-2-isocyanoprop-2-enoate => Paerucumarin. (2E)-3-(4-Hydroxyphenyl)-2-isocyanoprop-2-enoate <=> Paerucumarin (R12884); catalysed by paerucumarin biosynthesis protein PvcC (pvcC, K25524), paerucumarin biosynthesis protein PvcD (pvcD, K25525).

Required orthologs, block by block:
Step 1: L-tyrosine isonitrile synthase (pvcA, K22952)
Step 2: L-tyrosine isonitrile desaturase/decarboxylase (pvcB, K22874)
Step 3: complex of paerucumarin biosynthesis protein PvcC (pvcC, K25524) + paerucumarin biosynthesis protein PvcD (pvcD, K25525)

Logical definition:
K22952 K22874 K25524+K25525

Organisms with the complete set:
  23 genomes: Bacteria 23
  Including Pseudomonas aeruginosa PAO1, Pseudomonas aeruginosa PAO1-VE13, Pseudomonas aeruginosa PAO1-VE2, Pseudomonas aeruginosa UCBPP-PA14, Pseudomonas aeruginosa LESB58, Pseudomonas aeruginosa M18

The module described above: Paerucumarin biosynthesis, tyrosine => paerucumarin
KEGG module M01068
Class: Pathway modules > Biosynthesis of other secondary metabolites > Biosynthesis of other bacterial compounds

Pathways:
  Biosynthesis of various other secondary metabolites (map00997)
  Biosynthesis of secondary metabolites (map01110)

References:
  Clarke-Pearson MF and Brady SF. Paerucumarin, a new metabolite produced by the pvc gene cluster from Pseudomonas  aeruginosa. J Bacteriol 190:6927-30 (2008) doi:10.1128/JB.00801-08
